superpathway of purine deoxyribonucleosides degradation

Organisms with evidence: Escherichia coli str. K-12 substr. MG1655, Homo sapiens, Yersinia sp. EA015, Pseudomonas putida F1, Clostridium acetobutylicum ATCC 824, Salmonella enterica subsp. enterica serovar Typhimurium str. LT2, Chlamydomonas reinhardtii, Pseudomonas sp. CF600, Bilophila wadsworthia
Source: MetaCyc

Identifier: PWY0-1297
Pathway class: Nucleoside and Nucleotide Degradation
Sub-pathways: 2-deoxy-alpha-D-ribose 1-phosphate degradation; purine deoxyribonucleosides degradation I
Expected taxonomic range: Bacteria

Reactions in order:
1. 2'-deoxyguanosine + phosphate <=> guanine + 2-deoxy-α-D-ribose 1-phosphate (EC 2.4.2.1; DEOXYGUANPHOSPHOR-RXN)
   enzyme: deoxyguanosine phosphorylase [Escherichia coli], encoded by deoD (b4384); inhibited by adenosine (competitive); located in cytosol
   enzyme: deoxyguanosine phosphorylase [Homo sapiens], encoded by PNP (P00491)
2. adenine + 2-deoxy-α-D-ribose 1-phosphate <=> 2'-deoxyadenosine + phosphate (EC 2.4.2.1; DEOXYADENPHOSPHOR-RXN)
   enzyme: deoxyadenosine phosphorylase [Escherichia coli], encoded by deoD (b4384); located in cytosol
   follows step 4
3. 2'-deoxyadenosine + H2O + H+ => 2'-deoxyinosine + ammonium (EC 3.5.4.4; ADDALT-RXN)
   enzyme: deoxyadenosine deaminase [Escherichia coli], encoded by add (b1623); located in cytosol
   enzyme: adenosine deaminase [Homo sapiens], encoded by ADA (P00813)
4. 2'-deoxyinosine + phosphate <=> hypoxanthine + 2-deoxy-α-D-ribose 1-phosphate (EC 2.4.2.1; DEOXYINOPHOSPHOR-RXN)
   enzyme: deoxyinosine phosphorylase [Escherichia coli], encoded by deoD (b4384); located in cytosol
   enzyme: deoxyinosine phosphorylase [Homo sapiens], encoded by PNP (P00491)
5. 2-deoxy-α-D-ribose 1-phosphate <=> 2-deoxy-D-ribose 5-phosphate (EC 5.4.2.7; D-PPENTOMUT-RXN)
   enzyme: phosphodeoxyribomutase [Homo sapiens], encoded by PGM2 (MSTP006)
   enzyme: deoxyribose 1,5-phosphomutase [Escherichia coli], encoded by deoB (b4383); cofactors: Mn2+; activated by α-D-ribose 1,5-bisphosphate, β-glucose 1,6-bisphosphate; inhibited by phosphate, Fe3+, sulfate, Ca2+, Cd2+, Zn2+, Cu2+, Fe2+; located in cytosol
   follows step 1
6. 2-deoxy-D-ribose 5-phosphate <=> D-glyceraldehyde 3-phosphate + acetaldehyde (EC 4.1.2.4; DEOXYRIBOSE-P-ALD-RXN)
   enzyme: deoxyribose-phosphate aldolase [Yersinia sp. EA015], encoded by deoC (C0LSK9)
   enzyme: deoxyribose-phosphate aldolase [Escherichia coli], encoded by deoC (b4381); inhibited by 1-octanol, 1-propanal, chloral hydrate; located in cytosol
7. acetaldehyde + coenzyme A + NAD+ <=> acetyl-CoA + NADH + H+ (EC 1.2.1.10; ACETALD-DEHYDROG-RXN)
   enzyme: acylating aldehyde dehydrogenase [Pseudomonas putida], encoded by todI (Q51949)
   enzyme: acetaldehyde dehydrogenase [Clostridium acetobutylicum], encoded by adhE (CA_P0162)
   enzyme: acetaldehyde dehydrogenase [Escherichia coli], encoded by adhE (b1241); cofactors: Fe2+; activated by a thiol, 3-pyridinecarboxaldehyde adenine dinucleotide, NAD+; inhibited by AMP (competitive), guaiacol, ADP-D-ribose, benzaldehyde (competitive), AMP; located in cytosol
   enzyme: acetaldehyde dehydrogenase (acetylating) [Salmonella enterica], encoded by eutE (STM2463)
   enzyme: acetaldehyde dehydrogenase (acetylating) [Escherichia coli], encoded by mhpF (b0351); inhibited by acetaldehyde (competitive); located in cytosol
   enzyme: acetaldehyde dehydrogenase [Chlamydomonas reinhardtii], encoded by ADH1 (A8JI07); located in chloroplast
   enzyme: acetaldehyde dehydrogenase [Escherichia coli], encoded by eutE (b2455); located in cytosol
   enzyme: acetaldehyde dehydrogenase, gene not recorded
   enzyme: aldehyde dehydrogenase, gene not recorded
   enzyme: acetaldehyde dehydrogenase (acylating) [Pseudomonas sp. CF600], encoded by dmpF (Q52060)
   enzyme: acetaldehyde dehydrogenase (acetylating) [Bilophila wadsworthia], encoded by adhE (HMPREF0179_00640)
   enzyme: acetaldehyde dehydrogenase [Pseudomonas putida], encoded by cmtH

Genes (14): deoD, PNP, add, ADA, PGM2, deoB, deoC, todI, adhE, eutE, mhpF, ADH1, dmpF, cmtH
